Curated chemical-gene interactions, Comparative Toxicogenomics Database
Organism: Mesocricetus auratus

Effects on cell and tissue processes:
- [Dietary Fats co-treated with the compound] results in increased bilirubin transport, in Serum (PMID 32738331)
- [[Dietary Fats co-treated with the compound] results in increased bilirubin transport] which results in increased abundance of Bilirubin, in Serum (PMID 32738331)
- the compound inhibits the reaction [Dietary Fats results in decreased triglyceride homeostasis], in Liver (PMID 32738331)
- the compound inhibits the reaction [Dietary Fats results in decreased triglyceride homeostasis], in Serum (PMID 32738331)
- the compound inhibits the reaction [[Dietary Fats results in decreased triglyceride homeostasis] which results in increased abundance of Triglycerides], in Liver (PMID 32738331)
- the compound inhibits the reaction [[Dietary Fats results in decreased triglyceride homeostasis] which results in increased abundance of Triglycerides], in Serum (PMID 32738331)

Compound: obeticholic acid (MeSH C464660)
